Pathway figure: Possible neuroprotective mechanisms of mild mitochondrial uncoupling and caloric restriction in neurodegenerative diseases
Paper: Preventing NAD+ Depletion Protects Neurons against Excitotoxicity. Dong Liu, et al. Ann N Y Acad Sci. ;1147:275-282. PMC2645538, F5
Possible Homo sapiens genes, matched automatically to the figure's text: SIRT1, PARP1, BDNF

Caption: Possible neuroprotective mechanisms of mild mitochondrial uncoupling and caloric restriction in neurodegenerative diseases. (A) Compromised bioenergetics in stroke (ischemia), Alzheimer's disease (reduced cerebral blood flow perfusion), or hyperglycemia in diabetic conditions results in an energy defect in neurons. (B) The interventions of mild mitochondrial uncoupling and caloric restriction cause a mild metabolic stress. Through a compensatory response, brain energy metabolism is stimulated. Glucose uptake is accelerated with increased expression of the brain glucose transporter 1 (GLUT1) and BDNF in the brain. NAD(P)H oxidation in mitochondria is enhanced with increased respiration, which modulates cellular NAD+ levels and the NAD+/NADH redox state, and activates SIRT1/sirtuin–PGC1α signaling pathway.
